# 20alpha-hydroxycholesterol,NADPH-hemoprotein reductase:oxygen oxidoreductase (17alpha-hydroxylating)
KEGG reaction R04853

[Equation]
20alpha-Hydroxycholesterol + [Reduced NADPH---hemoprotein reductase] + Oxygen <=> 17alpha,20alpha-Dihydroxycholesterol + [Oxidized NADPH---hemoprotein reductase] + H2O

[Compounds]
  H2O (C00001, H2O)
  Oxygen (C00007, O2)
  [Reduced NADPH---hemoprotein reductase] (C03024)
  [Oxidized NADPH---hemoprotein reductase] (C03161)
  17alpha,20alpha-Dihydroxycholesterol (C05499, C27H46O3)
  20alpha-Hydroxycholesterol (C05500, C27H46O2)

[Substrate-product pairs]
  17alpha,20alpha-Dihydroxycholesterol / 20alpha-Hydroxycholesterol (RC01222)

[Pathways]
  Steroid hormone biosynthesis (map00140)

[Enzymes]
  1.14.99.10 Transferred to (EC 1.14.14.19)

[Orthologs]
  steroid 17alpha-monooxygenase / 17alpha-hydroxyprogesterone deacetylase (CYP17A, K00512): human CYP17A1
